Relations of Homo sapiens ZDHHC16 in Comparative Toxicogenomics Database, through Pathway Commons

ZDHHC16 is affected by (-)-epigallocatechin 3-gallate [PMID 22079256]; 5-aza-2'-deoxycytidine [PMID 23300844]; Resveratrol [PMID 23557933]; acrylamide [PMID 32763439]; aristolochic acid A [PMID 33212167]; atrazine [PMID 22378314]; azoxystrobin [PMID 33512557]; benzo[a]pyrene [PMID 27901495]; cisplatin [PMID 23300844, 27392435]; cobalt dichloride [PMID 19320972]; copper(II) sulfate [PMID 19549813]; cyclosporin A [PMID 25562108]; deguelin [PMID 33512557]; doxorubicin [PMID 29803840]; nickel atom [PMID 23195993]; paracetamol [PMID 22230336]; potassium chromate [PMID 22079256]; rotenone [PMID 33512557]; valproic acid [PMID 23179753, 25979313, 29154799].